Organism: Bacillus halodurans C-125
Source: RegPrecise 3
Regulator type: RNA regulatory element
Size: 17 genes in 5 operons
Method: comparative genomics reconstruction; positions are relative to the first gene's start codon

Regulated operons:
Operon purE-purK-purB-purC-purS-purQ-purL-purF-purM-purN-purH-purD
  Element: GTTCTTTATATAAAG... at -248 (score 87.9)
  purE (BH0623): Phosphoribosylaminoimidazole carboxylase catalytic subunit (EC 4.1.1.21)
  purK (BH0624): Phosphoribosylaminoimidazole carboxylase ATPase subunit (EC 4.1.1.21)
  purB (BH0625): Adenylosuccinate lyase (EC 4.3.2.2)
  purC (BH0626): Phosphoribosylaminoimidazole-succinocarboxamide synthase (EC 6.3.2.6)
  purS (BH0627): Phosphoribosylformylglycinamidine synthase, PurS subunit (EC 6.3.5.3)
  purQ (BH0628): Phosphoribosylformylglycinamidine synthase, glutamine amidotransferase subunit (EC 6.3.5.3)
  purL (BH0629): Phosphoribosylformylglycinamidine synthase, synthetase subunit (EC 6.3.5.3)
  purF (BH0630): Amidophosphoribosyltransferase (EC 2.4.2.14)
  purM (BH0631): Phosphoribosylformylglycinamidine cyclo-ligase (EC 6.3.3.1)
  purN (BH0632): Phosphoribosylglycinamide formyltransferase (EC 2.1.2.2)
  purH (BH0633): IMP cyclohydrolase (EC 3.5.4.10) / Phosphoribosylaminoimidazolecarboxamide formyltransferase (EC 2.1.2.3)
  purD (BH0634): Phosphoribosylamine--glycine ligase (EC 6.3.4.13)
Operon guaA
  Element: CATGTAGATATCATC... at -240 (score 76.5)
  guaA (BH0607): GMP synthase [glutamine-hydrolyzing] (EC 6.3.5.2)
Operon guaD
  Element: TAATCGAGCTCAACA... at -183 (score 52.8)
  guaD (BH0746): 5-methylthioadenosine/S-adenosylhomocysteine deaminase (EC 3.5.4.28)
Operon pbuG
  Element: ATAAATCGAAAACAT... at -206 (score 94.6)
  pbuG (BH0608): Hypoxanthine/guanine permease PbuG
Operon xpt-pbuX
  Element: CATTTACATTAAAAA... at -206 (score 100.9)
  xpt (BH1514): Xanthine phosphoribosyltransferase (EC 2.4.2.22)
  pbuX (BH1513): Xanthine permease

Regulon: Purine regulon
Biological process: Purine metabolism
Effector: Adenine; Guanine
Regulator family: RF00167
Regulog: Purine - Bacillales
